Relations of Homo sapiens SLC31A2 in Comparative Toxicogenomics Database, through Pathway Commons
Gene-to-gene relations here were derived automatically, often by joining two papers through a shared chemical. They need not mean that one gene acts on the other.

SLC31A2 catalyses a step that follows the step catalysed by ATOX1 [PMID 17944601, 32278528]; ATP7A [PMID 11350187, 14985339, 15467011, 15923132, 17944601, 21336677 and 5 more]; ATP7B [PMID 16549536, 17944601, 24368744, 24522273, 32278528]; CLDN3 [PMID 17944601, 23053666]; CLDN4 [PMID 17944601, 23053666]; MTHFR [PMID 17944601, 24583748]; SCO1 [PMID 17944601, 21563821]; SCO2 [PMID 17944601, 21563821, 23345593]; SELENBP1 [PMID 17944601, 23720494]; SLC31A1 [PMID 17944601, 19509135, 20194531, 25594011, 32278528]; SMIM1 [PMID 17944601, 23720494].
SLC31A2 catalyses a step that precedes the step catalysed by ARF1 [PMID 21034850, 24522273]; ATP7A [PMID 16397091, 17975309, 18779302, 18779306, 19205902, 21034850 and 1 more]; ATP7B [PMID 17975309, 18779302, 21242307, 24522273]; CLU [PMID 21242307, 24522273]; GLRX [PMID 24522273, 24816595]; ITGAV [PMID 24522273, 25594011]; NGB [PMID 19154338, 24522273]; PSEN1 [PMID 21239495, 24522273]; SLC11A2 [PMID 24522273, 26067577]; SLC31A1 [PMID 11391004, 12177073, 12501239, 12872841, 14976198, 15634647 and 23 more]; STX5 [PMID 21188142, 24522273].
SLC31A2 changes the state of A1BG [PMID 23896426, 24522273]; A2M [PMID 23896426, 24522273]; ACTG1 [PMID 15359738, 24522273]; ACY1 [PMID 15359738, 24522273]; ADRB2 [PMID 16567806, 24522273]; AFM [PMID 23896426, 24522273]; AGT [PMID 23896426, 24522273]; AHSG [PMID 23896426, 24522273]; AKR1A1 [PMID 15359738, 24522273]; ALB [PMID 11396981, 12434198, 14534351, 15359738, 17274600, 18393300 and 3 more]; ALDH1A1 [PMID 15359738, 24522273]; ANXA1 [PMID 14534351, 24522273]; ANXA4 [PMID 14534351, 15359738, 24522273]; ANXA5 [PMID 15359738, 24522273]; AOC1 [PMID 12072962, 24522273]; APCS [PMID 23896426, 24522273]; APLP1 [PMID 24522273, 24855651]; APLP2 [PMID 11784781, 17396163, 24522273, 24855651]; APOA1 [PMID 23896426, 24522273]; APOA2 [PMID 23896426, 24522273]; APOA4 [PMID 23896426, 24522273]; APOB [PMID 23896426, 24522273]; APOC2 [PMID 23896426, 24522273]; APOC3 [PMID 23896426, 24522273]; APOD [PMID 23896426, 24522273].
SLC31A2 changes the state of APOE [PMID 23896426, 24522273]; APOH [PMID 23896426, 24522273]; APP [PMID 7913895, 11784781, 12192006, 12572668, 15699049, 16325427 and 19 more]; ATOX1 [PMID 16571664, 16873374, 22574136, 24056613, 24469739, 24522273 and 2 more]; ATP7A [PMID 10841766, 16873374, 22577880, 24522273]; ATP7B [PMID 16571664, 16632204, 16939419, 20032459, 20799727, 21084060 and 2 more]; AZGP1 [PMID 23896426, 24522273]; B2M [PMID 16513784, 17254602, 24522273]; BDNF [PMID 23135810, 24522273]; BID [PMID 21750178, 24522273]; C1QC [PMID 23896426, 24522273]; C1S [PMID 23896426, 24522273]; C3 [PMID 23896426, 24522273]; C4B [PMID 23896426, 24522273]; C4BPA [PMID 23896426, 24522273]; C5 [PMID 23896426, 24522273]; C6 [PMID 23896426, 24522273]; C8B [PMID 23896426, 24522273]; C9 [PMID 23896426, 24522273]; CALR [PMID 15359738, 24522273]; CASP3 [PMID 23793354, 24522273, 29115570]; CASP9 [PMID 24522273, 29115570]; CCL5 [PMID 21963154, 24522273]; CCS [PMID 15736924, 21722094, 24522273, 25673218]; CFB [PMID 23896426, 24522273].
SLC31A2 changes the state of CFH [PMID 23896426, 24522273]; CFI [PMID 23896426, 24522273]; CFL1 [PMID 15359738, 24522273]; CLEC3B [PMID 23896426, 24522273]; CLIC1 [PMID 15359738, 24522273]; CLU [PMID 23896426, 24522273]; CP [PMID 16842975, 17242517, 23896426, 24522273]; CXCL8 [PMID 22981796, 24522273]; CYB5R3 [PMID 15359738, 24522273]; DDT [PMID 14534351, 24522273]; EEF1A1 [PMID 14534351, 24522273]; EIF4A1 [PMID 15359738, 24522273]; EIF6 [PMID 14534351, 24522273]; ENO1 [PMID 15359738, 24522273]; F2 [PMID 23896426, 24522273]; F8 [PMID 11513607, 24522273]; FGF1 [PMID 16262243, 24522273]; FN1 [PMID 23896426, 24522273]; GAPDH [PMID 14534351, 15359738, 24522273]; GC [PMID 23896426, 24522273]; GLRA1 [PMID 16842826, 24522273]; GLRX [PMID 24522273, 24522867]; GOT1 [PMID 15359738, 24522273]; GPI [PMID 15359738, 24522273]; GSN [PMID 23896426, 24522273].
SLC31A2 changes the state of GSR [PMID 15359738, 24522273]; GSS [PMID 15359738, 24522273]; H1-5 [PMID 14534351, 24522273]; HBA1 [PMID 23896426, 24522273]; HBA2 [PMID 23896426, 24522273]; HBB [PMID 23896426, 24522273]; HDGF [PMID 14534351, 15359738, 24522273]; HEPHL1 [PMID 20685892, 24522273]; HNRNPA2B1 [PMID 15359738, 24522273]; HNRNPH1 [PMID 15359738, 24522273]; HNRNPH3 [PMID 15359738, 24522273]; HNRNPK [PMID 15359738, 24522273]; HNRNPL [PMID 15359738, 24522273]; HP [PMID 23896426, 24522273]; HPR [PMID 23896426, 24522273]; HPX [PMID 23896426, 24522273]; HRAS [PMID 10334203, 11275476, 24522273]; HRG [PMID 23896426, 24522273]; HSP90AA1 [PMID 15359738, 24522273]; HSP90B1 [PMID 14534351, 24522273]; HSPA5 [PMID 14534351, 15359738, 24522273]; HSPA8 [PMID 14534351, 15359738, 24522273]; HSPD1 [PMID 14534351, 15359738, 24522273]; HTT [PMID 17396163, 24522273]; IAPP [PMID 23793354, 24522273].
SLC31A2 changes the state of IDH3A [PMID 15359738, 24522273]; IGFALS [PMID 23896426, 24522273]; IGH [PMID 23896426, 24522273]; IGHG1 [PMID 23896426, 24522273]; IGHG4 [PMID 23896426, 24522273]; IGHM [PMID 23896426, 24522273]; IGKV3-20 [PMID 23896426, 24522273]; IGL [PMID 23896426, 24522273]; IGLV3-21 [PMID 23896426, 24522273]; IL1B [PMID 2107032, 24522273]; IL6 [PMID 2107032, 23285694, 24522273]; ITIH1 [PMID 23896426, 24522273]; ITIH2 [PMID 23896426, 24522273]; ITIH4 [PMID 23896426, 24522273]; KLRB1 [PMID 21429825, 24522273]; KNG1 [PMID 23896426, 24522273]; KRT1 [PMID 23896426, 24522273]; KRT10 [PMID 23896426, 24522273]; KRT2 [PMID 23896426, 24522273]; KRT8 [PMID 14534351, 24522273]; KRT9 [PMID 23896426, 24522273]; LATS1 [PMID 24522273, 35027733]; LATS2 [PMID 24522273, 35027733]; LDHA [PMID 15359738, 24522273]; LRG1 [PMID 23896426, 24522273].
SLC31A2 changes the state of LUM [PMID 23896426, 24522273]; LYAR [PMID 15359738, 24522273]; MT3 [PMID 12072966, 12911326, 15461142, 15755312, 15782327, 17389590 and 2 more]; MTF1 [PMID 22057392, 24522273]; NEIL1 [PMID 20622253, 24522273]; NEIL2 [PMID 20622253, 24522273]; NME1 [PMID 14534351, 15359738, 24522273]; P4HB [PMID 14534351, 15359738, 24522273]; PARK7 [PMID 23792957, 24522273]; PARP1 [PMID 23033007, 24522273, 29115570]; PDIA3 [PMID 14534351, 15359738, 24522273]; PEBP1 [PMID 15359738, 24522273]; PFN1 [PMID 14534351, 24522273]; PGAM1 [PMID 15359738, 24522273]; PGK1 [PMID 15359738, 24522273]; PGLYRP2 [PMID 23896426, 24522273]; PKM [PMID 15359738, 24522273]; PLAT [PMID 11681624, 24522273]; PLG [PMID 23896426, 24522273]; PON1 [PMID 23896426, 24522273]; PPBP [PMID 23896426, 24522273]; PPIA [PMID 15359738, 24522273]; PRDX1 [PMID 14534351, 15359738, 24522273]; PRDX2 [PMID 15359738, 24522273]; PRDX6 [PMID 15359738, 24522273].
SLC31A2 changes the state of PRL [PMID 6197504, 24522273, 32004626]; PRLR [PMID 6197504, 24522273]; PRNP [PMID 12482851, 12500977, 12572668, 12878182, 14519758, 14703517 and 20 more]; PSME1 [PMID 15359738, 24522273]; PTGES3 [PMID 15359738, 24522273]; PTK2 [PMID 16672322, 24522273, 25542178, 25562835]; RACK1 [PMID 15359738, 24522273]; RANBP1 [PMID 15359738, 24522273]; RPS2 [PMID 15359738, 24522273]; RPSA [PMID 15359738, 24522273]; S100A13 [PMID 16262243, 16766622, 24522273]; S100A2 [PMID 21924240, 24522273]; S100A4 [PMID 21924240, 24522273]; S100A8 [PMID 14534351, 24522273]; SCO1 [PMID 16735468, 17182746, 24522273]; SERPINA1 [PMID 23896426, 24522273]; SERPINA3 [PMID 23896426, 24522273]; SERPINA4 [PMID 23896426, 24522273]; SERPINA6 [PMID 23896426, 24522273]; SERPINA7 [PMID 23896426, 24522273]; SERPINC1 [PMID 23896426, 24522273]; SERPIND1 [PMID 23896426, 24522273]; SERPINE1 [PMID 11681624, 21280128, 24522273]; SERPINF1 [PMID 23896426, 24522273]; SERPINF2 [PMID 23896426, 24522273].
SLC31A2 changes the state of SERPING1 [PMID 23896426, 24522273]; SF3A2 [PMID 15359738, 24522273]; SFPQ [PMID 15359738, 24522273]; SNCA [PMID 22355530, 24522273]; SOD1 [PMID 10889018, 11675877, 12127151, 12237469, 12514262, 15096637 and 5 more]; SRSF1 [PMID 15359738, 24522273]; STIP1 [PMID 15359738, 24522273]; SYT1 [PMID 16262243, 24522273]; TAC3 [PMID 23875773, 24522273]; TF [PMID 14534351, 15359738, 21429825, 21792595, 23896426, 24522273]; TKT [PMID 15359738, 24522273]; TNF [PMID 2107032, 24522273]; TP53 [PMID 10334203, 11275476, 16246896, 24522273]; TTR [PMID 17630783, 23896426, 24522273]; TUBB [PMID 15359738, 24522273]; UGDH [PMID 15359738, 24522273]; VIM [PMID 14534351, 24522273]; VTN [PMID 23896426, 24522273]; YWHAB [PMID 15359738, 24522273].
SLC31A2 controls production of Copper [PMID 24522273].
SLC31A2 has its expression controlled by EGF [PMID 24758408]; NOG [PMID 27188386].
SLC31A2 is affected by 17beta-estradiol [PMID 24758408, 31614463]; Aflatoxin B2 alpha [PMID 30157460]; CGP 52608 [PMID 28238834]; Copper [PMID 20194531]; N(alpha)-methyl-L-tryptophan [PMID 31054353]; Silver [PMID 17944601]; aflatoxin B1 [PMID 27153756]; all-trans-retinoic acid [PMID 23724009, 33167477]; bathocuproine disulfonic acid [PMID 20194531]; benzo[a]pyrene [PMID 32234424]; benzo[a]pyrene diol epoxide I [PMID 20382639]; calcitriol [PMID 21592394]; carbamazepine [PMID 25979313]; cisplatin [PMID 20194531, 27392435]; copper(II) sulfate [PMID 20194531]; cyclosporin A [PMID 20106945, 25562108, 27989131]; dexamethasone [PMID 25047013]; dicrotophos [PMID 28302478]; dorsomorphin [PMID 27188386]; ethyl methanesulfonate [PMID 23649840]; formaldehyde [PMID 23649840]; methotrexate [PMID 19100307]; methyl methanesulfonate [PMID 23649840, 26011545]; methylarsonous acid [PMID 23487506]; paraquat [PMID 34097952].
SLC31A2 is affected by perfluorononanoic acid [PMID 32588087]; silicon dioxide [PMID 25895662]; sunitinib [PMID 31533062]; temozolomide [PMID 31758290]; testosterone [PMID 21592394]; valproic acid [PMID 22083351, 23179753, 24383497, 25979313, 26272509, 27188386 and 1 more]; zidovudine [PMID 24292225]; zinc dichloride [PMID 18947441].
SLC31A2 is in a complex with RORA.